# CCN4
Organism: Homo sapiens
Protein name: CCN family member 4

Receptors in cell-cell communication lists:
ITGA5 (Integrin alpha-5): listed by ConnectomeDB2025, LIANA consensus, NicheNet v2, connectomeDB2020; secreted ligand; PMID 29330021
ITGB1 (Integrin beta-1): listed by ConnectomeDB2025, LIANA consensus, NicheNet v2, connectomeDB2020; secreted ligand; PMID 29330021